Pathway figure: Pharmacological Effects of Polyphenol Phytochemicals on the Intestinal Inflammation via Targeting TLR4/NFKB Signaling Pathway
Paper: Pharmacological Effects of Polyphenol Phytochemicals on the Intestinal Inflammation via Targeting TLR4/NF-κB Signaling Pathway. Caiyun Yu, et al. Int J Mol Sci. 2022 Jul;23(13):6939. PMC9266441, F1

Caption: Chemical structure of some of the flavonoids and other polyphenolic compounds featured in this review. Polyphenols can be classified into flavonoids and tannins, alkaloids, terpenoids, and phenylpropanoid. Substantial variation is intuitively observed by distinct chemical substitutions, especially hydroxylation and glycosylation.
